Causal activity model. Organism: Danio rerio.

1. activity of trdn [PMID 34575879]
   is causally upstream of or within regulation of heart contraction [PMID 34575879]

Gene products: trdn

Model: Regulation of heart contraction enabled by trdn Drer